Serotonin
Neogale vison, Comparative Toxicogenomics Database, MeSH D012701

Effects on cell and tissue processes:
- [15-acetyldeoxynivalenol affects serotonin metabolic process] which results in increased abundance of Serotonin, in Plasma (PMID 37286030)
- [3-acetyldeoxynivalenol affects serotonin metabolic process] which results in increased abundance of Serotonin, in Plasma (PMID 37286030)
- [deoxynivalenol affects serotonin metabolic process] which results in increased abundance of Serotonin, in Plasma (PMID 37286030)
- [fusarenon-X affects serotonin metabolic process] which results in increased abundance of Serotonin, in Plasma (PMID 37286030)
- [neosolaniol affects serotonin metabolic process] which results in increased abundance of Serotonin, in Plasma (PMID 33581213)
- [nivalenol affects serotonin metabolic process] which results in increased abundance of Serotonin, in Plasma (PMID 37286030)
